EC 4.1.2.29: 5-dehydro-2-deoxyphosphogluconate aldolase (BRENDA)
Reaction: 5-dehydro-2-deoxy-D-gluconate 6-phosphate = glycerone phosphate + malonate semialdehyde
Class: Lyases > Carbon-carbon lyases > Aldehyde-lyases
Synonyms: Phospho-5-keto-2-deoxygluconate-aldolase, aldolase, phospho-5-keto-2-deoxygluconate, DKH phosphate aldolase, phospho-5-dehydro-2-deoxygluconate aldolase, 6-phospho-5-dehydro-2-deoxy-D-gluconate malonate-semialdehyde-lyase
BRENDA pathways: myo-inositol biosynthesis
KEGG pathways: Inositol phosphate metabolism; Microbial metabolism in diverse environments
MetaCyc pathways: myo-inositol degradation I

Protein in Klebsiella aerogenes: studied in [Anderson 1971]
Natural substrates and products in Klebsiella aerogenes: 6-Phospho-5-dehydro-2-deoxy-D-gluconate -> ? (enzyme is involved in myo-inositol catabolism) [Anderson 1971]
Substrates and products in Klebsiella aerogenes: 6-phospho-5-dehydro-2-deoxy-D-gluconate -> glycerone phosphate + malonate semialdehyde [Anderson 1971]
Activators (+) in Klebsiella aerogenes: no requirement [Anderson 1971]
Inhibitors (-) in Klebsiella aerogenes: NaBH4 [Anderson 1971]
KM in Klebsiella aerogenes: 0.037 mM for 6-phospho-5-dehydro-2-deoxy-D-gluconate [Anderson 1971]
pH optimum in Klebsiella aerogenes: 7-8.7 [Anderson 1971]
Stability in Klebsiella aerogenes: resistant to repeated freezing and thawing [Anderson 1971]
Oxidation stability in Klebsiella aerogenes: inactivation by reduction with NaBH4 in presence of dihydroxyaceton phosphate [Anderson 1971]

Natural substrates and products in Klebsiella aerogenes constitutive: 6-Phospho-5-dehydro-2-deoxy-D-gluconate -> ? (enzyme is involved in myo-inositol catabolism) [Anderson 1971]
Substrates and products in Klebsiella aerogenes constitutive: 6-phospho-5-dehydro-2-deoxy-D-gluconate -> glycerone phosphate + malonate semialdehyde [Anderson 1971]

References:
[Anderson 1971] Anderson, W.A.; Magasanik, B. The pathway of myo-inositol degradation in Aerobacter aerogenes. Conversion of 2-deoxy-5-keto-D-gluconic acid to glycolytic intermediates (1971), J. Biol. Chem., 246, 5662-5675.